Pathway: D-glycero-D-manno-heptose 7-phosphate biosynthesis
Organism: Shewanella baltica (strain OS223)

Class: Carbohydrate biosynthesis

Sub-pathway: D-glycero-alpha-D-manno-heptose 7-phosphate and D-glycero-beta-D-manno-heptose 7-phosphate from sedoheptulose 7-phosphate
Step 1 of 1: Phosphoheptose isomerase, gene gmhA (Sbal223_3991), UniProt B8EBE0, EC 5.3.1.28
  2 D-sedoheptulose 7-phosphate = D-glycero-alpha-D-manno-heptose 7-phosphate + D-glycero-beta-D-manno-heptose 7-phosphate [RHEA:27489]
  Cofactors: Zn(2+)
  Location: Cytoplasm
  Evidence for the pathway: by sequence model
